Chromium (VI) degradation pathway (EAWAG Biocatalysis/Biodegradation Database)

Hexavalent chromium (Cr(VI)) is found together with a variety of aromatic compounds in a number of contaminated sites, including groundwater aquifers, lake and river sediments, and soils. Cr(VI) and its organic copollutants often originate from industrial sources such as leather tanning, photographic-film making, wood preservation, car manufacturing, petroleum refining, and agricultural activity (Nkhalambayausi-Chirwa and Wang, 2001).
A common pathway for Cr(VI) reduction to the less toxic Cr(III) is done through the unstable Cr(V) intermediate (Cervantes et al, 2001). This reduction is carried out by many different chromium resistant microorganisms.
A less common Cr(VI) reduction involves simultaneous Cr(VI) reduction and phenol degradation, which was observed in a fixed-film bioreactor consisting of a coculture of Pseudomonas putida DMP-1 and Escherichia coli ATCC 33456 (Nkhalambayausi-Chirwa and Wang, 2001). E. coli reduces Cr(VI) under both aerobic and anaerobic conditions (Shen and Wang, 1993), while P. putida is an obligate aerobe capable of degrading phenol (Wang Y. T. and Qu M. Substrate interactions during biodegradation of phenols by a Pseudomonas sp. Proceeding of the 65th Annual Water Environment Federation Conference and Technical Exposition (Alexandria, VA) (1992) 63.). Nkhalambayausi-Chirwa and Wang (2001) believe the spatial and physiological heterogeneity introduced within microbial communities by the formation of biofilms may enhance Cr(VI) reduction by E. coli within the quasi-anaerobic interior of the biofilm while supporting maximum growth of P. putida along the more aerobic surface layers.

Reactions in order from the starting compound:
1. no enzyme named: Chromate + C6H6O5 + 8H+ => Chromium (III) + 1.5HCO3- + 3H2O + C4H6O4; reference: Nkhalambayausi-Chirwa EM, Wang YT. Water Res (2001) 35(8): 1921-32.
2. chromate reductase (EC 1.97.1.-): Chromate + 0.5NAD(P)H + 0.5H+ + 3H2O + NAD(P)H => Chromium (III) + 0.5NAD(P)+ + 7OH- + NAD(P)+ + H+; via [Chromium (V)]; reference: Suzuki T, Miyata N, Horitsu H, Kawai K, Takamizawa K, Tai Y, Okazaki M. J Bacteriol (1992) 174(16): 5340-5.
3. cytochrome-c3 hydrogenase (EC 1.12.2.1): Chromate + 4H2O + e- + H2 => Chromium (III) + 8OH- + 2H+; via [Chromium (V)]; reference: Cervantes C, Campos-Garcia J, Devars S, Gutierrez-Corona F, Loza-Tavera H, Torres-Guzman JC, Moreno-Sanchez R. FEMS Microbiol Rev (2001) 25(3): 335-47.

Text map:
                     Chromate                              Chromate
                Pseudomonas sp. G-1               Escherichia coli ATCC 33456
               Desulfovibrio vulgaris                          |
       	                 |                                     |
                         |                                     |
                         |                                     | A
                         |                                     |
                         v                                     |
                   [Chromium (V)]                              v
                         |                               Chromium (III)
                         | Cr(VI) reductase
                         | cytochrome-c3 hydrogenase
                         |
                         v
                   Chromium (III)